Ortholog: alpha-lactalbumin
KEGG ortholog K00704
Symbol: LALBA
EC: 2.4.1.22

Reactions catalysed:
- UDP-alpha-D-galactose + D-Glucose <=> UDP + Lactose (R00503)
- UDP-D-galactose + D-Glucose <=> Lactose + UDP (R06067)

Pathways:
- Galactose metabolism (map00052)
- Metabolic pathways (map01100)
- map04900 (map04900)

Functional classification:
- Enzymes > 2. Transferases > 2.4  Glycosyltransferases > 2.4.1  Hexosyltransferases > 2.4.1.22  lactose synthase
- Glycosyltransferase reactions [br08203.html] > Galactosyltransferase reactions

Genes in model organisms:
- Homo sapiens (human): LALBA
- Mus musculus (house mouse): Lalba
- Rattus norvegicus (rat): Lalba

Cross-references:
- GO: 0004461
- CAZy: GH22

References:
- Hall L et al. Comparison of the nucleotide sequence of cloned human and guinea-pig pre-alpha-lactalbumin cDNA with that of chick pre-lysozyme cDNA suggests evolution from a common ancestral gene. Nucleic Acids Res 10:3503-15 (1982) PMID:6285305
